Pathway: UDP-N-acetyl-alpha-D-glucosamine biosynthesis
Organism: Zymomonas mobilis subsp. mobilis (strain ATCC 31821 / ZM4 / CP4)

Class: Nucleotide-sugar biosynthesis

Sub-pathway: N-acetyl-alpha-D-glucosamine 1-phosphate from alpha-D-glucosamine 6-phosphate (route II)
Step 2 of 2: Bifunctional protein GlmU, gene glmU (ZMO0498), UniProt Q5NQ83, EC 2.7.7.23, 2.3.1.157
  alpha-D-glucosamine 1-phosphate + acetyl-CoA = N-acetyl-alpha-D-glucosamine 1-phosphate + CoA + H(+) [RHEA:13725]
  N-acetyl-alpha-D-glucosamine 1-phosphate + UTP + H(+) = UDP-N-acetyl-alpha-D-glucosamine + diphosphate [RHEA:13509]
  Cofactors: Mg(2+)
  Location: Cytoplasm
  Evidence for the pathway: by sequence model

Sub-pathway: UDP-N-acetyl-alpha-D-glucosamine from N-acetyl-alpha-D-glucosamine 1-phosphate
Step 1 of 1: Bifunctional protein GlmU, gene glmU (ZMO0498), UniProt Q5NQ83, EC 2.7.7.23, 2.3.1.157
  alpha-D-glucosamine 1-phosphate + acetyl-CoA = N-acetyl-alpha-D-glucosamine 1-phosphate + CoA + H(+) [RHEA:13725]
  N-acetyl-alpha-D-glucosamine 1-phosphate + UTP + H(+) = UDP-N-acetyl-alpha-D-glucosamine + diphosphate [RHEA:13509]
  Cofactors: Mg(2+)
  Location: Cytoplasm
  Evidence for the pathway: by sequence model
